Organism: Homo sapiens

Regulation collected from pathway and interaction resources:
1. EIF6 (Eukaryotic translation initiation factor 6) activates (majority of sources) or inhibits [this complex] [SIGNOR; PMID 10085284, 14654845]
2. CHEBI:15996+CHEBI:16635+CHEBI:33699+EIF1+EIF2S1+EIF2S2+EIF2S3+EIF3A+EIF3B+EIF3C+EIF3D+EIF3E+EIF3F+EIF3G+EIF3H+EIF3I+EIF3J+EIF3K+EIF3L+EIF3M+EIF4A2+EIF4B+EIF4E+EIF4G1+EIF5+FAU+RPS10+RPS11+RPS12+RPS13+RPS14+RPS15+RPS15A+RPS16+RPS17+RPS18+RPS19+RPS2+RPS20+RPS21+RPS23+RPS24+RPS25+RPS26+RPS27+RPS27A+RPS27L+RPS28+RPS29+RPS3+RPS3A+RPS4X+RPS4Y1+RPS4Y2+RPS5+RPS6+RPS7+RPS8+RPS9+RPSA complex activates [this complex] [SIGNOR; PMID 35489072]
3. EIF5B (Eukaryotic translation initiation factor 5B) inhibits [this complex] [SIGNOR; PMID 30211544]
4. LTN1+NEMF+NPLOC4+TCF25+UFD1+VCP complex inhibits [this complex] [SIGNOR; PMID 30940912]

Target: RPL10+RPL10A+RPL10L+RPL11+RPL12+RPL13+RPL13A+RPL14+RPL15+RPL17+RPL18+RPL18A+RPL19+RPL21+RPL22+RPL22L1+RPL23+RPL23A+RPL24+RPL26+RPL26L1+RPL27+RPL27A+RPL28+RPL29+RPL3+RPL30+RPL31+RPL32+RPL34+RPL35+RPL35A+RPL36+RPL36A+RPL36AL+RPL37+RPL37A+RPL38+RPL39+RPL39L+RPL3L+RPL4+RPL41+RPL5+RPL6+RPL7+RPL7A+RPL8+RPL9P7+RPLP0+RPLP1+RPLP2+UBA52
Identifier: complex of P05386_P05387_P05388_P18077_P18124_P18621_P26373_P27635_P30050_P32969_P35268_P36578_P39023_P40429_P42766_P46776_P46777_P46778_P46779_P47914_P49207_P50914_P61254_P61313_P61353_P61513_P61927_P62424_P62750_P62829_P62888_P62891_P62899_P62906_P62910_P62913_P62917_P62945_P62987_P63173_P83731_P83881_P84098_Q02543_Q02878_Q07020_Q6P5R6_Q92901_Q969Q0_Q96EH5_Q96L21_Q9UNX3_Q9Y3U8